2-O-(alpha-D-glucopyranosyl)glycerol:phosphate beta-D-glucosyltransferase
KEGG reaction R11127

Equation
2-O-(alpha-D-Glucopyranosyl)glycerol + Orthophosphate <=> beta-D-Glucose 1-phosphate + Glycerol

Compounds
  Orthophosphate (C00009, H3PO4)
  Glycerol (C00116, C3H8O3)
  beta-D-Glucose 1-phosphate (C00663, C6H13O9P)
  2-O-(alpha-D-Glucopyranosyl)glycerol (C11546, C9H18O8)

Substrate-product pairs
  Glycerol / 2-O-(alpha-D-Glucopyranosyl)glycerol (RC00397)

Enzymes
  1,2-alpha-glucosylglycerol phosphorylase (EC 2.4.1.332)

Cross-references
  RHEA: 43063
